2-hydroxyhexa-2,4-dienoate hydratase
EC 4.2.1.132
Class: Lyases > Carbon-oxygen lyases > Hydro-lyases
Systematic name: 4-hydroxy-2-oxohexanoate hydro-lyase [(2Z,4Z)-2-hydroxyhexa-2,4-dienoate-forming]
Also called: tesE (gene name); hsaE (gene name)

[Reaction]
* 4-hydroxy-2-oxohexanoate = (2Z,4Z)-2-hydroxyhexa-2,4-dienoate + H2O

[Reactions in KEGG]
* 2-Hydroxy-cis-hex-2,4-dienoate + H2O <=> 4-Hydroxy-2-oxohexanoic acid (R05864)
* 4-Hydroxy-2-oxohexanoic acid <=> (2Z,4Z)-2-Hydroxyhexa-2,4-dienoate + H2O (R09960)

[Substrates]
* 4-hydroxy-2-oxohexanoate

[Products]
* (2Z,4Z)-2-hydroxyhexa-2,4-dienoate; H2O

[Pathways]
* Xylene degradation (map00622)
* Steroid degradation (map00984)
* Metabolic pathways (map01100)
* Microbial metabolism in diverse environments (map01120)

[Comment]
* This enzyme catalyses a late step in the bacterial steroid degradation pathway. The product, 4-hydroxy-2-oxohexanoate, forms a 2-hydroxy-4-hex-2-enolactone under acidic conditions.

[Orthologs]
* 2-oxopent-4-enoate/cis-2-oxohex-4-enoate hydratase (bphH, xylJ, K18364)

[History]
* EC 4.2.1.132 created 2012

[References]
* Horinouchi M et al. Identification of 9,17-dioxo-1,2,3,4,10,19-hexanorandrostan-5-oic acid, 4-hydroxy-2-oxohexanoic acid, and 2-hydroxyhexa-2,4-dienoic acid and related enzymes involved in testosterone degradation in Comamonas testosteroni TA441. Appl Environ Microbiol 71:5275-81 (2005) PMID:16151114
